MNXR195229: cutinase

Reaction: Unknown = Poly(butylene succinate-co-adipate) + H2O
Not balanced or not checked.
EC numbers: 3.1.1.74 (cutinase)

The same reaction in each source database:
- SABIO-RK 15851: H2O + Poly(butylene succinate-co-adipate) = Unknown
